MNXR198661: RXN-11091.c

Reaction: (Araf)3(Galf)30-Rha-GlcNAc-P-P-C50 + 3 trans,octa-cis-decaprenyl phosphate = 3 trans,octa-cis-decaprenylphospho-beta-D-arabinofuranose + [beta-D-Galf-(1->5)-beta-D-Galf-(1->6)]14-beta-D-Galf-(1->5)-beta-D-Galf-(1->4)-Rha-GlcNAc-P-P-C50
Not balanced or not checked.

The same reaction in each source database:
- ModelSEED rxn21393 (RXN-11091.c): 3 decaprenylphosphoryl-beta-D-arabinofuranose + (Galf)30-Rha-GlcNAc-P-P-C50 = 6 H+ + 3 Decaprenol phosphate + (Araf)3(Galf)30-Rha-GlcNAc-P-P-C50
